KEGG in Graphviz view of T-cell receptor signaling pathways on a canonical signaling pathway with gene methylation chip data
Genome-wide DNA methylation profiling and its involved molecular pathways from one individual with thyroid malignant/benign tumor and hyperplasia. Liang-Liang Cai, et al. Medicine (Baltimore). 2016 Aug;95(35):e4695. PMC5008583, F3

KEGG in Graphviz view of T-cell receptor signaling pathways on a canonical signaling pathway with gene methylation chip data. The methylation chip data were integrated, analyzed, and visualized in the T-cell receptor signaling pathways. Color gradient ranging from green to red corresponds to order of increasing Δβ value. Δβ value displayed differential methylation levels of malignant compared with benign. Green = hypomethylation, KEGG = kyoto encyclopedia of genes and genomes, red = hypermethylation.

Candidate Homo sapiens genes, from OCR of the figure and alias matching: CTLA4, PPP3CA, DLG1, PDCD1, MAPK14, NFATC2, ZAP70, CD247, CBLB, FYN, CD3E, PTPRO, LCK, VAV1, ITK, CD4, RHOA, LCP2, LAT, TG, NCK1, PAK1, PLCG1, BCL10, GRB2, CD28, SOS1, CHUK, NFKBIA, IKBKG, NFKB1, PIK3CA, IKBKB, ICOS, AKT2, CD40LG, MAP3K8, MAP3K14, FOS, KRAS, MAP2K1, RAF1
Candidate Mus musculus genes, from OCR of the figure and alias matching: Ctla4, Ppp3ca, Dlg1, Pdcd1, Mapk14, Nfatc2, tp, Zap70, Cd247, Cblb, Fyn, Cd3e, Ptpro, Lck, Vav1, Itk, Cd4, Rhoa, Lcp2, Lat, Tg, Nck1, Pak1, Plcg1, Bcl10, Grb2, Cd28, Sos1, Chuk, Nfkbia, Ikbkg, Nfkb1, Pik3ca, Ikbkb, Icos, Akt2, Cd40lg, Map3k8, Map3k14, Fos, Kras, Map2k1, Raf1
